Category: Tracheal surface epithelial cells
Organism: Homo sapiens
Source: UniProt tissue, tissue

Members (2):
- DUOX1, DUOX2